Fluoxetine Action Pathway
Source: PathBank, through Pathway Commons. Organism: Homo sapiens.
Genes (41): ABCC8, ALG10B, ATP1A1, ATP1A2, ATP1A3, ATP1A4, ATP1B1, ATP1B2, ATP1B3, CACNA1A, CACNA1C, CACNA1G, CACNA1H, CACNA2D2, CACNB1, CHRNA4, CHRNB2, CYP2C19, CYP2C9, CYP2D6, CYP3A4, CYP3A5, FXYD2, GRIN1, GRIN2A, GRIN3A, KCND2, KCNE2, KCNH2, KCNIP2, KCNQ2, KCNQ3, KCNQ4, KCNQ5, ORAI1, SCN10A, SCN1B, SCN5A, SNTA1, SNTB1, SNTB2
Small molecules (8): Fluoxetine glucuronide; Norfluoxetine; Norfluoxetine glucuronide; calcium(2+); fluoxetine; formaldehyde; potassium(1+); sodium(1+)
Pathway Commons derived these pairs by rule from the database's reactions. Any PMIDs belong to those reactions, and may not test the pair.

Network:
- Each of ABCC8, KCND2, KCNE2, KCNH2, KCNIP2 catalyses a step that precedes the step catalysed by ATP1A1, ATP1A2, ATP1A3, ATP1A4, ATP1B1, ATP1B2, ATP1B3, FXYD2 [PMID 2430951, 2477373, 2559024, 2838329, 8798450, 8918259 and 64 more].
- ALG10B catalyses a step that precedes the step catalysed by ATP1A1, ATP1A2, ATP1A3, ATP1A4, ATP1B1, ATP1B2, ATP1B3, FXYD2.
- Each of ATP1A1, ATP1A2, ATP1A3, ATP1A4, ATP1B1, ATP1B2, ATP1B3, FXYD2 catalyses a step that precedes the step catalysed by CHRNA4, CHRNB2, SCN10A, SCN1B, SCN5A [PMID 1309946, 1325650, 2430951, 2477373, 2559024, 2838329 and 51 more]; SNTA1, SNTB1, SNTB2.
- Each of CHRNA4, CHRNB2 catalyses a step that precedes the step catalysed by ATP1A1, ATP1A2, ATP1A3, ATP1A4, ATP1B1, ATP1B2, ATP1B3, FXYD2 [PMID 1309946, 1325650, 2430951, 2477373, 2559024, 2838329 and 51 more].
- fluoxetine is consumed under control of CYP2C19 [PMID 11453896, 11752104, 16236141]; CYP2C9 [PMID 14726986]; CYP2D6 [PMID 8618711, 8885123, 10755579, 11673748, 14639062, 14716707 and 6 more]; CYP3A4 [PMID 11752104, 16595712]; CYP3A5.
- Norfluoxetine is used to produce Norfluoxetine glucuronide.
- fluoxetine is used to produce Fluoxetine glucuronide, Norfluoxetine, formaldehyde.
- CYP2C19 controls production of Norfluoxetine; formaldehyde [PMID 15616152].
- Each of CYP2C9, CYP2D6, CYP3A5 controls production of Norfluoxetine, formaldehyde.
- CYP3A4 controls production of Norfluoxetine; formaldehyde [PMID 9586962].
- Each of ABCC8, KCND2, KCNE2, KCNH2, KCNIP2 controls transport of the chemical potassium(1+) [PMID 9023774, 9230439, 9452476, 9831708, 10025409, 10219239 and 51 more].
- ALG10B controls transport of the chemical potassium(1+).
- Each of CACNA1A, CACNB1, GRIN1, GRIN2A, ORAI1 controls transport of the chemical calcium(2+) [PMID 1309948, 2457808, 2844759, 5961668, 6218823, 8107964 and 49 more].
- Each of CACNA1C, CACNA2D2 controls transport of the chemical calcium(2+) [PMID 1309948, 2457808, 2844759, 5961668, 6218823, 7641683 and 63 more].
- Each of CACNA1G, CACNA1H, GRIN3A, KCNQ2, KCNQ3, KCNQ4, KCNQ5 controls transport of the chemical calcium(2+).
- Each of CHRNA4, CHRNB2 controls transport of the chemical sodium(1+) [PMID 1309946, 1325650, 7720699, 8626462, 8987816, 9037075 and 38 more]; potassium(1+); calcium(2+) [PMID 1309948, 2457808, 2844759, 5961668, 6218823, 8107964 and 49 more].
- Each of SCN10A, SCN1B, SCN5A controls transport of the chemical sodium(1+) [PMID 1309946, 1325650, 7720699, 8626462, 8987816, 9037075 and 38 more].
- Each of SNTA1, SNTB1, SNTB2 controls transport of the chemical sodium(1+).
- Found in complexes with one another: ATP1A1, ATP1A2, ATP1A3, ATP1A4, ATP1B1, ATP1B2, ATP1B3, FXYD2 [PMID 14681455, 18075585, 19542013, 21228272, 25772291, 35803952 and 1 more].
- Found in complexes with one another: CACNA1A, CACNA2D2, CACNB1.
- Found in complexes with one another: GRIN1, GRIN2A, GRIN3A [PMID 14681455, 18184566, 19793963, 22246434, 24386575, 25556790 and 1 more].
- Found in complexes with one another: CHRNA4, CHRNB2 [PMID 12202488].
- Found in complexes with one another: KCND2, KCNIP2 [PMID 11747815, 14681455].
- Found in complexes with one another: SCN10A, SCN1B.